Participants:
- 3',5'-cyclic AMP [3',5'-cyclic AMP(1−)] (inside): CHEBI:58165; formula C10H11N5O6P, charge -1; SMILES Nc1ncnc2c1ncn2[C@@H]1O[C@@H]2COP(=O)([O-])O[C@H]2[C@H]1O
- 3',5'-cyclic AMP [3',5'-cyclic AMP(1−)] (outside): CHEBI:58165; formula C10H11N5O6P, charge -1; SMILES Nc1ncnc2c1ncn2[C@@H]1O[C@@H]2COP(=O)([O-])O[C@H]2[C@H]1O
Reaction SMILES (left to right): NC1=C2N=CN([C@@H]3O[C@@H]4COP(=O)([O-])O[C@H]4[C@H]3O)C2=NC=N1>>NC1=C2N=CN([C@@H]3O[C@@H]4COP(=O)([O-])O[C@H]4[C@H]3O)C2=NC=N1
Status: approved, transport across a membrane, chemically balanced.

Enzymes curated in Swiss-Prot (14 proteins, 13 organisms):
- Homo sapiens (Human): TAS2R14, Taste receptor type 2 member 14 (Q9NYV8; experimental; PMID:38600377); SLC22A7, Solute carrier family 22 member 7 (Q9Y694; experimental; PMID:11327718)
- Bos taurus (Bovine): SLC22A7, Solute carrier family 22 member 7 (A6QLW8; by similarity)
- Gorilla gorilla gorilla (Western lowland gorilla): TAS2R14, Taste receptor type 2 member 14 (Q645Z2; by similarity)
- Macaca mulatta (Rhesus macaque): TAS2R14, Taste receptor type 2 member 14 (Q645T2; by similarity)
- Mus musculus (Mouse): Slc22a7, Solute carrier family 22 member 7 (Q91WU2; by similarity)
- Oryctolagus cuniculus (Rabbit): SLC22A7, Solute carrier family 22 member 7 (Q3YAW7; by similarity)
- Pan paniscus (Pygmy chimpanzee) (Bonobo): TAS2R14, Taste receptor type 2 member 14 (Q646D9; by similarity)
- Pan troglodytes (Chimpanzee): TAS2R14, Taste receptor type 2 member 14 (Q646B7; by similarity)
- Papio hamadryas (Hamadryas baboon): TAS2R14, Taste receptor type 2 member 14 (Q646F4; by similarity)
- Pongo abelii (Sumatran orangutan) (Pongo pygmaeus abelii): SLC22A7, Solute carrier family 22 member 7 (Q5R540; by similarity)
- Pongo pygmaeus (Bornean orangutan): TAS2R14, Taste receptor type 2 member 14 (Q645V2; by similarity)
- Rattus norvegicus (Rat): Slc22a7, Solute carrier family 22 member 7 (Q5RLM2; by similarity)
- Sus scrofa (Pig): SLC22A7, Solute carrier family 22 member 7 (Q1RPP5; by similarity)

Literature: PMID:11327718

These participants make up RHEA:76223: 3',5'-cyclic AMP(in) = 3',5'-cyclic AMP(out)
Cross-references: MetaCyc TRANS-RXN0-564
